Causal activity model. Organism: Saccharomyces cerevisiae S288C.

1. activity of LAF1 [PMID 33255682]
   is causally upstream of or within sterol transport [PMID 33255682]
2. activity of YSP2 [PMID 33255682]
   is causally upstream of or within sterol transport [PMID 33255682]
3. activity of LAM4 [PMID 33255682]
   is causally upstream of or within sterol transport [PMID 33255682]
Other statements:
- LAM1 (active in cortical endoplasmic reticulum membrane) [PMID 40291949]
- LAM1 (active in perinuclear endoplasmic reticulum membrane) [PMID 40291949]
- LAM4 (active in cortical endoplasmic reticulum membrane) [PMID 40291949]
- SIP3 (active in cortical endoplasmic reticulum membrane) [PMID 40291949]
- SIP3 (active in perinuclear endoplasmic reticulum membrane) [PMID 40291949]
- YSP2 (active in cortical endoplasmic reticulum membrane) [PMID 40291949]

Gene products: LAF1, LAM1, LAM4, SIP3, YSP2

Model: Sterol Transport